Decrease, ATP production leads to Decrease, Leaf development
Key event relationship 2341, AOP-Wiki
Upstream event: Decrease, ATP production
Downstream event: Decrease, Leaf development

Part of:
- Oxygen-evolving complex damage leading to population decline via inhibition of photosynthesis (AOP 389)